RHEA:24488: 4-hydroxy-3-methylbut-2-enyl diphosphate reductase (part 2 of 2)

Enzyme classification: EC 1.17.7.4, 4-hydroxy-3-methylbut-2-enyl diphosphate reductase
Equation: isopentenyl diphosphate + 2 oxidized [2Fe-2S]-[ferredoxin] + H2O = (2E)-4-hydroxy-3-methylbut-2-enyl diphosphate + 2 reduced [2Fe-2S]-[ferredoxin] + 2 H(+)
Left side:
- isopentenyl diphosphate [isopentenyl diphosphate(3−)]: CHEBI:128769; formula C5H9O7P2, charge -3; SMILES C=C(C)CCOP(=O)([O-])OP(=O)([O-])[O-]
- H2O [water]: CHEBI:15377; formula H2O, charge 0; SMILES O
- 2 x oxidized [2Fe-2S]-[ferredoxin]: GENERIC:10000; reactive part [2Fe-2S](2+) (CHEBI:33737)
Right side:
- (2E)-4-hydroxy-3-methylbut-2-enyl diphosphate [(2E)-4-hydroxy-3-methylbut-2-enyl diphosphate(3−)]: CHEBI:128753; formula C5H9O8P2, charge -3; SMILES C/C(=C\COP(=O)([O-])OP(=O)([O-])[O-])CO
- 2 x reduced [2Fe-2S]-[ferredoxin]: GENERIC:10001; reactive part [2Fe-2S](1+) (CHEBI:33738)
- 2 x H(+) [hydron]: CHEBI:15378; formula H, charge 1; SMILES [H+]
Reaction SMILES (left to right): C=C(C)CCOP(=O)([O-])OP(=O)([O-])[O-].S1[Fe+]S[Fe+]1.S1[Fe+]S[Fe+]1.[H]O[H]>>C/C(=C\COP(=O)([O-])OP(=O)([O-])[O-])CO.S1[Fe]S[Fe+]1.S1[Fe]S[Fe+]1.[H+].[H+]
Status: approved, chemically balanced.
Gene Ontology function: GO:0051745 4-hydroxy-3-methylbut-2-enyl diphosphate reductase activity
Cross-references: EcoCyc ISPH2-RXN; MetaCyc ISPH2-RXN; KEGG R05884

- Helicobacter pylori (strain P12): ispH, 4-hydroxy-3-methylbut-2-enyl diphosphate reductase (B6JMP4; by sequence model)
- Helicobacter pylori (strain Shi470): ispH, 4-hydroxy-3-methylbut-2-enyl diphosphate reductase (B2UUG0; by sequence model)
- Histophilus somni (strain 2336) (Haemophilus somnus): ispH, 4-hydroxy-3-methylbut-2-enyl diphosphate reductase (B0UV08; by sequence model)
- Hyphomonas neptunium (strain ATCC 15444): ispH, 4-hydroxy-3-methylbut-2-enyl diphosphate reductase (Q0BYQ0; by sequence model)
- Idiomarina loihiensis (strain ATCC BAA-735 / DSM 15497 / L2-TR): ispH, 4-hydroxy-3-methylbut-2-enyl diphosphate reductase (Q5QZR7; by sequence model)
- Klebsiella pneumoniae subsp. pneumoniae (strain ATCC 700721 / MGH 78578): ispH, 4-hydroxy-3-methylbut-2-enyl diphosphate reductase (A6T4G3; by sequence model)
- Klebsiella variicola (strain 342) (Klebsiella pneumoniae): ispH, 4-hydroxy-3-methylbut-2-enyl diphosphate reductase (B5Y232; by sequence model)
- Kosmotoga olearia (strain ATCC BAA-1733 / DSM 21960 / TBF 19.5.1): ispH, 4-hydroxy-3-methylbut-2-enyl diphosphate reductase (C5CIU9; by sequence model)
- Leifsonia xyli subsp. xyli (strain CTCB07): ispH, 4-hydroxy-3-methylbut-2-enyl diphosphate reductase (Q6ADV0; by sequence model)
- Leptospira interrogans serogroup Icterohaemorrhagiae serovar Lai (strain 56601): ispH, 4-hydroxy-3-methylbut-2-enyl diphosphate reductase (Q8F3I3; by sequence model)
- Leptospira interrogans serogroup Icterohaemorrhagiae serovar copenhageni (strain Fiocruz L1-130): ispH, 4-hydroxy-3-methylbut-2-enyl diphosphate reductase (Q72S57; by sequence model)
- Listeria monocytogenes serotype 4b (strain CLIP80459): ispH, 4-hydroxy-3-methylbut-2-enyl diphosphate reductase (C1KV98; by sequence model)
- Listeria monocytogenes serotype 4b (strain F2365): ispH, 4-hydroxy-3-methylbut-2-enyl diphosphate reductase (Q71ZL9; by sequence model)
- Listeria monocytogenes serovar 1/2a (strain ATCC BAA-679 / EGD-e): ispH, 4-hydroxy-3-methylbut-2-enyl diphosphate reductase (P58676; by sequence model)
- Lysinibacillus sphaericus (strain C3-41): ispH, 4-hydroxy-3-methylbut-2-enyl diphosphate reductase (B1HTG5; by sequence model)
- Macrococcoides caseolyticum (strain JCSC5402) (Macrococcus caseolyticus): ispH, 4-hydroxy-3-methylbut-2-enyl diphosphate reductase (B9E6U8; by sequence model)
- Magnetococcus marinus (strain ATCC BAA-1437 / JCM 17883 / MC-1): ispH, 4-hydroxy-3-methylbut-2-enyl diphosphate reductase (A0LD71; by sequence model)
- Malacoplasma penetrans (strain HF-2) (Mycoplasma penetrans): ispH, 4-hydroxy-3-methylbut-2-enyl diphosphate reductase (Q8EWR9; by sequence model)
- Mannheimia succiniciproducens (strain KCTC 0769BP / MBEL55E): ispH, 4-hydroxy-3-methylbut-2-enyl diphosphate reductase (Q65RQ4; by sequence model)
- Marinobacter nauticus (strain ATCC 700491 / DSM 11845 / VT8) (Marinobacter aquaeolei): ispH, 4-hydroxy-3-methylbut-2-enyl diphosphate reductase (A1TYZ2; by sequence model)
- Mesorhizobium japonicum (strain LMG 29417 / CECT 9101 / MAFF 303099) (Mesorhizobium loti (strain MAFF 303099)): ispH, 4-hydroxy-3-methylbut-2-enyl diphosphate reductase (Q985W3; by sequence model)
- Methylibium petroleiphilum (strain ATCC BAA-1232 / LMG 22953 / PM1): ispH, 4-hydroxy-3-methylbut-2-enyl diphosphate reductase (A2SJA8; by sequence model)
- Methylocella silvestris (strain DSM 15510 / CIP 108128 / LMG 27833 / NCIMB 13906 / BL2): ispH, 4-hydroxy-3-methylbut-2-enyl diphosphate reductase (B8EQB9; by sequence model)
- Methylococcus capsulatus (strain ATCC 33009 / NCIMB 11132 / Bath): ispH, 4-hydroxy-3-methylbut-2-enyl diphosphate reductase (Q607E5; by sequence model)
- Microcystis aeruginosa (strain NIES-843 / IAM M-2473): ispH, 4-hydroxy-3-methylbut-2-enyl diphosphate reductase (B0JVA7; by sequence model)
- Mycobacterium bovis (strain ATCC BAA-935 / AF2122/97): ispH1, 4-hydroxy-3-methylbut-2-enyl diphosphate reductase 1 (P0A5I1; by sequence model); ispH2, 4-hydroxy-3-methylbut-2-enyl diphosphate reductase 2 (P0A5I3; by sequence model)
- Mycobacterium leprae (strain TN): ispH, 4-hydroxy-3-methylbut-2-enyl diphosphate reductase (Q9X781; by sequence model)
- Mycobacterium sp. (strain JLS): ispH, 4-hydroxy-3-methylbut-2-enyl diphosphate reductase (A3Q4N0; by sequence model)
- Mycobacterium sp. (strain KMS): ispH, 4-hydroxy-3-methylbut-2-enyl diphosphate reductase (A1UKL5; by sequence model)
- Mycobacterium sp. (strain MCS): ispH, 4-hydroxy-3-methylbut-2-enyl diphosphate reductase (Q1B4H4; by sequence model)
- Mycobacterium tuberculosis (strain ATCC 25618 / H37Rv): ispH1, 4-hydroxy-3-methylbut-2-enyl diphosphate reductase 1 (P9WKF9; curator inference; PMID:23091471); ispH2, 4-hydroxy-3-methylbut-2-enyl diphosphate reductase 2 (P9WKG1; curator inference; PMID:23091471)
- Mycobacterium tuberculosis (strain CDC 1551 / Oshkosh): ispH1, 4-hydroxy-3-methylbut-2-enyl diphosphate reductase 1 (P9WKF8; by sequence model); ispH2, 4-hydroxy-3-methylbut-2-enyl diphosphate reductase 2 (P9WKG0; by sequence model)
- Mycobacterium ulcerans (strain Agy99): ispH, 4-hydroxy-3-methylbut-2-enyl diphosphate reductase (A0PKQ3; by sequence model)
- Mycolicibacterium gilvum (strain PYR-GCK) (Mycobacterium gilvum (strain PYR-GCK)): ispH, 4-hydroxy-3-methylbut-2-enyl diphosphate reductase (A4T986; by sequence model)
- Mycolicibacterium paratuberculosis (strain ATCC BAA-968 / K-10) (Mycobacterium paratuberculosis): ispH, 4-hydroxy-3-methylbut-2-enyl diphosphate reductase (Q73WH6; by sequence model)
- Mycolicibacterium vanbaalenii (strain DSM 7251 / JCM 13017 / BCRC 16820 / KCTC 9966 / NRRL B-24157 / PYR-1) (Mycobacterium vanbaalenii): ispH, 4-hydroxy-3-methylbut-2-enyl diphosphate reductase (A1TE06; by sequence model)
- Nautilia profundicola (strain ATCC BAA-1463 / DSM 18972 / AmH): ispH, 4-hydroxy-3-methylbut-2-enyl diphosphate reductase (B9L9K5; by sequence model)
- Neisseria gonorrhoeae (strain ATCC 700825 / FA 1090): ispH, 4-hydroxy-3-methylbut-2-enyl diphosphate reductase (Q5FAF2; by sequence model)
- Neisseria gonorrhoeae (strain NCCP11945): ispH, 4-hydroxy-3-methylbut-2-enyl diphosphate reductase (B4RPZ2; by sequence model)
- Neisseria meningitidis serogroup A / serotype 4A (strain DSM 15465 / Z2491): ispH, 4-hydroxy-3-methylbut-2-enyl diphosphate reductase (P65191; by sequence model)
- Neisseria meningitidis serogroup B (strain ATCC BAA-335 / MC58): ispH, 4-hydroxy-3-methylbut-2-enyl diphosphate reductase (P65192; by sequence model)
- Neisseria meningitidis serogroup C (strain 053442): ispH, 4-hydroxy-3-methylbut-2-enyl diphosphate reductase (A9M1J9; by sequence model)
- Neisseria meningitidis serogroup C / serotype 2a (strain ATCC 700532 / DSM 15464 / FAM18): ispH, 4-hydroxy-3-methylbut-2-enyl diphosphate reductase (A1KS64; by sequence model)
- Nitratidesulfovibrio vulgaris (strain ATCC 29579 / DSM 644 / CCUG 34227 / NCIMB 8303 / VKM B-1760 / Hildenborough) (Desulfovibrio vulgaris): ispH, 4-hydroxy-3-methylbut-2-enyl diphosphate reductase (Q72G08; by sequence model)
- Nitratidesulfovibrio vulgaris (strain DP4) (Desulfovibrio vulgaris): ispH, 4-hydroxy-3-methylbut-2-enyl diphosphate reductase (A1VHK1; by sequence model)
- Nitratidesulfovibrio vulgaris (strain DSM 19637 / Miyazaki F) (Desulfovibrio vulgaris): ispH, 4-hydroxy-3-methylbut-2-enyl diphosphate reductase (B8DMK7; by sequence model)
- Nitratiruptor sp. (strain SB155-2): ispH, 4-hydroxy-3-methylbut-2-enyl diphosphate reductase (A6Q2R7; by sequence model)
- Nitrosomonas europaea (strain ATCC 19718 / CIP 103999 / KCTC 2705 / NBRC 14298): ispH, 4-hydroxy-3-methylbut-2-enyl diphosphate reductase (Q82WM1; by sequence model)
- Nocardia farcinica (strain IFM 10152): ispH, 4-hydroxy-3-methylbut-2-enyl diphosphate reductase (Q5YQ94; by sequence model)
- Nostoc punctiforme (strain ATCC 29133 / PCC 73102): ispH, 4-hydroxy-3-methylbut-2-enyl diphosphate reductase (B2IZV5; by sequence model)
- Nostoc sp. (strain PCC 7120 / SAG 25.82 / UTEX 2576): ispH, 4-hydroxy-3-methylbut-2-enyl diphosphate reductase (P58674; by sequence model)
- Oleidesulfovibrio alaskensis (strain ATCC BAA-1058 / DSM 17464 / G20) (Desulfovibrio alaskensis): ispH, 4-hydroxy-3-methylbut-2-enyl diphosphate reductase (Q316F5; by sequence model)
- Opitutus terrae (strain DSM 11246 / JCM 15787 / PB90-1): ispH, 4-hydroxy-3-methylbut-2-enyl diphosphate reductase (B1ZXD4; by sequence model)
- Oryza sativa subsp. japonica (Rice): ISPH, 4-hydroxy-3-methylbut-2-enyl diphosphate reductase, chloroplastic (Q6AVG6; by similarity)
- Parabacteroides distasonis (strain ATCC 8503 / DSM 20701 / CIP 104284 / JCM 5825 / NCTC 11152): ispH, 4-hydroxy-3-methylbut-2-enyl diphosphate reductase (A6LIB3; by sequence model)
- Paracoccus denitrificans (strain Pd 1222): ispH, 4-hydroxy-3-methylbut-2-enyl diphosphate reductase (A1B842; by sequence model)
- Parasynechococcus marenigrum (strain WH8102): ispH, 4-hydroxy-3-methylbut-2-enyl diphosphate reductase (Q7U9K4; by sequence model)
- Pasteurella multocida (strain Pm70): ispH, 4-hydroxy-3-methylbut-2-enyl diphosphate reductase (P57960; by sequence model)
- Pectobacterium atrosepticum (strain SCRI 1043 / ATCC BAA-672) (Erwinia carotovora subsp. atroseptica): ispH, 4-hydroxy-3-methylbut-2-enyl diphosphate reductase (Q6D0C6; by sequence model)
- Pectobacterium carotovorum subsp. carotovorum (strain PC1): ispH, 4-hydroxy-3-methylbut-2-enyl diphosphate reductase (C6DF01; by sequence model)
- Pelobacter propionicus (strain DSM 2379 / NBRC 103807 / OttBd1): ispH, 4-hydroxy-3-methylbut-2-enyl diphosphate reductase (A1ANP9; by sequence model)
- Pelodictyon phaeoclathratiforme (strain DSM 5477 / BU-1): ispH, 4-hydroxy-3-methylbut-2-enyl diphosphate reductase (B4SCU0; by sequence model)
- Petrotoga mobilis (strain DSM 10674 / SJ95): ispH, 4-hydroxy-3-methylbut-2-enyl diphosphate reductase (A9BGS3; by sequence model)
- Phenylobacterium zucineum (strain HLK1): ispH, 4-hydroxy-3-methylbut-2-enyl diphosphate reductase (B4R8T7; by sequence model)
- Phocaeicola vulgatus (strain ATCC 8482 / DSM 1447 / JCM 5826 / CCUG 4940 / NBRC 14291 / NCTC 11154) (Bacteroides vulgatus): ispH, 4-hydroxy-3-methylbut-2-enyl diphosphate reductase (A6L1P5; by sequence model)
- Photobacterium profundum (strain SS9): ispH, 4-hydroxy-3-methylbut-2-enyl diphosphate reductase (Q6LUK8; by sequence model)
- Photorhabdus laumondii subsp. laumondii (strain DSM 15139 / CIP 105565 / TT01) (Photorhabdus luminescens subsp. laumondii): ispH, 4-hydroxy-3-methylbut-2-enyl diphosphate reductase (Q7N8W9; by sequence model)
- Picosynechococcus sp. (strain ATCC 27264 / PCC 7002 / PR-6) (Agmenellum quadruplicatum): ispH, 4-hydroxy-3-methylbut-2-enyl diphosphate reductase (B1XPG7; by sequence model)
- Polaromonas sp. (strain JS666 / ATCC BAA-500): ispH, 4-hydroxy-3-methylbut-2-enyl diphosphate reductase (Q12EY5; by sequence model)
- Porphyromonas gingivalis (strain ATCC BAA-308 / W83): ispH, 4-hydroxy-3-methylbut-2-enyl diphosphate reductase (Q7MWK6; by sequence model)
- Prochlorococcus marinus (strain AS9601): ispH, 4-hydroxy-3-methylbut-2-enyl diphosphate reductase (A2BP63; by sequence model)
- Prochlorococcus marinus (strain MIT 9211): ispH, 4-hydroxy-3-methylbut-2-enyl diphosphate reductase (A9BDN6; by sequence model)
- Prochlorococcus marinus (strain MIT 9301): ispH, 4-hydroxy-3-methylbut-2-enyl diphosphate reductase (A3PAY5; by sequence model)
- Prochlorococcus marinus (strain MIT 9303): ispH, 4-hydroxy-3-methylbut-2-enyl diphosphate reductase (A2CCK3; by sequence model)
- Prochlorococcus marinus (strain MIT 9312): ispH, 4-hydroxy-3-methylbut-2-enyl diphosphate reductase (Q31CR8; by sequence model)
- Prochlorococcus marinus (strain MIT 9313): ispH, 4-hydroxy-3-methylbut-2-enyl diphosphate reductase (Q7V4T7; by sequence model)
- Prochlorococcus marinus (strain MIT 9515): ispH, 4-hydroxy-3-methylbut-2-enyl diphosphate reductase (A2BUP5; by sequence model)
- Prochlorococcus marinus (strain NATL1A): ispH, 4-hydroxy-3-methylbut-2-enyl diphosphate reductase (A2C096; by sequence model)
- Prochlorococcus marinus (strain NATL2A): ispH, 4-hydroxy-3-methylbut-2-enyl diphosphate reductase (Q46HB0; by sequence model)
- Prochlorococcus marinus (strain SARG / CCMP1375 / SS120): ispH, 4-hydroxy-3-methylbut-2-enyl diphosphate reductase (Q7VDS2; by sequence model)
- Prochlorococcus marinus subsp. pastoris (strain CCMP1986 / NIES-2087 / MED4): ispH, 4-hydroxy-3-methylbut-2-enyl diphosphate reductase (Q7V329; by sequence model)
- Prosthecochloris aestuarii (strain DSM 271 / SK 413): ispH, 4-hydroxy-3-methylbut-2-enyl diphosphate reductase (B4S4X8; by sequence model)
- Proteus mirabilis (strain HI4320): ispH, 4-hydroxy-3-methylbut-2-enyl diphosphate reductase (B4F2T8; by sequence model)
- Protochlamydia amoebophila (strain UWE25): ispH, 4-hydroxy-3-methylbut-2-enyl diphosphate reductase (Q6MC97; by sequence model)
- Pseudoalteromonas atlantica (strain T6c / ATCC BAA-1087): ispH, 4-hydroxy-3-methylbut-2-enyl diphosphate reductase (Q15R07; by sequence model)
- Pseudoalteromonas translucida (strain TAC 125): ispH, 4-hydroxy-3-methylbut-2-enyl diphosphate reductase (Q3IE99; by sequence model)
- Pseudomonas aeruginosa (strain ATCC 15692 / DSM 22644 / CIP 104116 / JCM 14847 / LMG 12228 / 1C / PRS 101 / PAO1): ispH, 4-hydroxy-3-methylbut-2-enyl diphosphate reductase (Q9HVM7; by sequence model)
- Pseudomonas aeruginosa (strain LESB58): ispH, 4-hydroxy-3-methylbut-2-enyl diphosphate reductase (B7V0A0; by sequence model)
- Pseudomonas aeruginosa (strain UCBPP-PA14): ispH, 4-hydroxy-3-methylbut-2-enyl diphosphate reductase (Q02GC0; by sequence model)
- Pseudomonas entomophila (strain DSM 28517 / CCUG 61470 / CECT 7985 / L48): ispH, 4-hydroxy-3-methylbut-2-enyl diphosphate reductase (Q1I4S8; by sequence model)
- Pseudomonas fluorescens: ispH, 4-hydroxy-3-methylbut-2-enyl diphosphate reductase (P21864; by sequence model)
- Pseudomonas fluorescens (strain ATCC BAA-477 / NRRL B-23932 / Pf-5): ispH, 4-hydroxy-3-methylbut-2-enyl diphosphate reductase (Q4K5U7; by sequence model)
- Pseudomonas fluorescens (strain Pf0-1): ispH, 4-hydroxy-3-methylbut-2-enyl diphosphate reductase (Q3K6L8; by sequence model)
- Pseudomonas fluorescens (strain SBW25): ispH, 4-hydroxy-3-methylbut-2-enyl diphosphate reductase (C3KDX7; by sequence model)
- Pseudomonas putida (strain ATCC 47054 / DSM 6125 / CFBP 8728 / NCIMB 11950 / KT2440): ispH, 4-hydroxy-3-methylbut-2-enyl diphosphate reductase (Q88Q89; by sequence model)
- Pseudomonas putida (strain ATCC 700007 / DSM 6899 / JCM 31910 / BCRC 17059 / LMG 24140 / F1): ispH, 4-hydroxy-3-methylbut-2-enyl diphosphate reductase (A5VY55; by sequence model)
- Pseudomonas putida (strain GB-1): ispH, 4-hydroxy-3-methylbut-2-enyl diphosphate reductase (B0KM87; by sequence model)
- Pseudomonas putida (strain W619): ispH, 4-hydroxy-3-methylbut-2-enyl diphosphate reductase (B1JF80; by sequence model)
- Pseudomonas savastanoi pv. phaseolicola (strain 1448A / Race 6) (Pseudomonas syringae pv. phaseolicola (strain 1448A / Race 6)): ispH, 4-hydroxy-3-methylbut-2-enyl diphosphate reductase (Q48NK3; by sequence model)
- Pseudomonas syringae pv. syringae (strain B728a): ispH, 4-hydroxy-3-methylbut-2-enyl diphosphate reductase (Q4ZYJ1; by sequence model)
- Pseudomonas syringae pv. tomato (strain ATCC BAA-871 / DC3000): ispH, 4-hydroxy-3-methylbut-2-enyl diphosphate reductase (Q889E1; by sequence model)
- Pseudothermotoga lettingae (strain ATCC BAA-301 / DSM 14385 / NBRC 107922 / TMO) (Thermotoga lettingae): ispH, 4-hydroxy-3-methylbut-2-enyl diphosphate reductase (A8F7S0; by sequence model)
- Psychrobacter arcticus (strain DSM 17307 / VKM B-2377 / 273-4): ispH, 4-hydroxy-3-methylbut-2-enyl diphosphate reductase (Q4FQY8; by sequence model)
- Psychrobacter cryohalolentis (strain ATCC BAA-1226 / DSM 17306 / VKM B-2378 / K5): ispH, 4-hydroxy-3-methylbut-2-enyl diphosphate reductase (Q1Q974; by sequence model)
- Psychrobacter sp. (strain PRwf-1): ispH, 4-hydroxy-3-methylbut-2-enyl diphosphate reductase (A5WCZ2; by sequence model)
- Psychromonas ingrahamii (strain DSM 17664 / CCUG 51855 / 37): ispH, 4-hydroxy-3-methylbut-2-enyl diphosphate reductase (A1SZP0; by sequence model)
- Ralstonia nicotianae (strain ATCC BAA-1114 / GMI1000) (Ralstonia solanacearum): ispH, 4-hydroxy-3-methylbut-2-enyl diphosphate reductase (P58677; by sequence model)
- Rhizobium etli (strain CIAT 652): ispH, 4-hydroxy-3-methylbut-2-enyl diphosphate reductase (B3PSB9; by sequence model)
- Rhizobium johnstonii (strain DSM 114642 / LMG 32736 / 3841) (Rhizobium leguminosarum bv. viciae): ispH, 4-hydroxy-3-methylbut-2-enyl diphosphate reductase (Q1MKH8; by sequence model)
- Rhizobium leguminosarum bv. trifolii (strain WSM2304): ispH, 4-hydroxy-3-methylbut-2-enyl diphosphate reductase (B5ZSV9; by sequence model)
- Rhizobium meliloti (strain 1021) (Ensifer meliloti) (Sinorhizobium meliloti): ispH, 4-hydroxy-3-methylbut-2-enyl diphosphate reductase (Q92RG2; by sequence model)
- Rhizobium rhizogenes (strain K84 / ATCC BAA-868) (Agrobacterium radiobacter): ispH, 4-hydroxy-3-methylbut-2-enyl diphosphate reductase (B9JAQ2; by sequence model)
- Rhodococcus erythropolis (strain PR4 / NBRC 100887): ispH, 4-hydroxy-3-methylbut-2-enyl diphosphate reductase (C1A2V7; by sequence model)
- Rhodococcus jostii (strain RHA1): ispH, 4-hydroxy-3-methylbut-2-enyl diphosphate reductase (Q0S489; by sequence model)
- Rhodococcus opacus (strain B4): ispH, 4-hydroxy-3-methylbut-2-enyl diphosphate reductase (C1AYI4; by sequence model)
- Rhodopirellula baltica (strain DSM 10527 / NCIMB 13988 / SH1): ispH, 4-hydroxy-3-methylbut-2-enyl diphosphate reductase (Q7ULU1; by sequence model)
- Rhodopseudomonas palustris (strain ATCC BAA-98 / CGA009): ispH2, 4-hydroxy-3-methylbut-2-enyl diphosphate reductase 2 (Q6N1Y1; by sequence model); ispH1, 4-hydroxy-3-methylbut-2-enyl diphosphate reductase 1 (Q6N3G0; by sequence model)
- Rippkaea orientalis (strain PCC 8801 / RF-1) (Cyanothece sp. (strain PCC 8801)): ispH, 4-hydroxy-3-methylbut-2-enyl diphosphate reductase (B7K4V8; by sequence model)
- Roseobacter denitrificans (strain ATCC 33942 / OCh 114) (Erythrobacter sp. (strain OCh 114)) (Roseobacter denitrificans): ispH, 4-hydroxy-3-methylbut-2-enyl diphosphate reductase (Q16AJ6; by sequence model)
- Ruegeria pomeroyi (strain ATCC 700808 / DSM 15171 / DSS-3) (Silicibacter pomeroyi): ispH, 4-hydroxy-3-methylbut-2-enyl diphosphate reductase (Q5LNJ7; by sequence model)
- Ruegeria sp. (strain TM1040) (Silicibacter sp.): ispH, 4-hydroxy-3-methylbut-2-enyl diphosphate reductase (Q1GDG5; by sequence model)
- Ruthia magnifica subsp. Calyptogena magnifica: ispH, 4-hydroxy-3-methylbut-2-enyl diphosphate reductase (A1AXS1; by sequence model)
- Saccharophagus degradans (strain 2-40 / ATCC 43961 / DSM 17024): ispH, 4-hydroxy-3-methylbut-2-enyl diphosphate reductase (Q21HK6; by sequence model)
- Salmonella agona (strain SL483): ispH, 4-hydroxy-3-methylbut-2-enyl diphosphate reductase (B5F728; by sequence model)
- Salmonella arizonae (strain ATCC BAA-731 / CDC346-86 / RSK2980): ispH, 4-hydroxy-3-methylbut-2-enyl diphosphate reductase (A9MR43; by sequence model)
- Salmonella choleraesuis (strain SC-B67): ispH, 4-hydroxy-3-methylbut-2-enyl diphosphate reductase (Q57TL2; by sequence model)
- Salmonella dublin (strain CT_02021853): ispH, 4-hydroxy-3-methylbut-2-enyl diphosphate reductase (B5FHE3; by sequence model)
- Salmonella enteritidis PT4 (strain P125109): ispH, 4-hydroxy-3-methylbut-2-enyl diphosphate reductase (B5R1N9; by sequence model)
- Salmonella gallinarum (strain 287/91 / NCTC 13346): ispH, 4-hydroxy-3-methylbut-2-enyl diphosphate reductase (B5RG84; by sequence model)
- Salmonella heidelberg (strain SL476): ispH, 4-hydroxy-3-methylbut-2-enyl diphosphate reductase (B4TIE9; by sequence model)
- Salmonella newport (strain SL254): ispH, 4-hydroxy-3-methylbut-2-enyl diphosphate reductase (B4T6H5; by sequence model)
- Salmonella paratyphi A (strain AKU_12601): ispH, 4-hydroxy-3-methylbut-2-enyl diphosphate reductase (B5BLL3; by sequence model)
- Salmonella paratyphi A (strain ATCC 9150 / SARB42): ispH, 4-hydroxy-3-methylbut-2-enyl diphosphate reductase (Q5PKI4; by sequence model)
- Salmonella paratyphi B (strain ATCC BAA-1250 / SPB7): ispH, 4-hydroxy-3-methylbut-2-enyl diphosphate reductase (A9MYG8; by sequence model)
- Salmonella paratyphi C (strain RKS4594): ispH, 4-hydroxy-3-methylbut-2-enyl diphosphate reductase (C0Q4I9; by sequence model)
- Salmonella schwarzengrund (strain CVM19633): ispH, 4-hydroxy-3-methylbut-2-enyl diphosphate reductase (B4TWP0; by sequence model)
- Salmonella typhi: ispH, 4-hydroxy-3-methylbut-2-enyl diphosphate reductase (P58678; by sequence model)
- Salmonella typhimurium (strain LT2 / SGSC1412 / ATCC 700720): ispH, 4-hydroxy-3-methylbut-2-enyl diphosphate reductase (P58679; by sequence model)
- Serratia proteamaculans (strain 568): ispH, 4-hydroxy-3-methylbut-2-enyl diphosphate reductase (A8G9L7; by sequence model)
- Shewanella halifaxensis (strain HAW-EB4): ispH, 4-hydroxy-3-methylbut-2-enyl diphosphate reductase (B0TJB2; by sequence model)
- Shewanella oneidensis (strain ATCC 700550 / JCM 31522 / CIP 106686 / LMG 19005 / NCIMB 14063 / MR-1): ispH, 4-hydroxy-3-methylbut-2-enyl diphosphate reductase (Q8EBI7; by sequence model)
- Shewanella pealeana (strain ATCC 700345 / ANG-SQ1): ispH, 4-hydroxy-3-methylbut-2-enyl diphosphate reductase (A8H1H6; by sequence model)
- Shigella boydii serotype 18 (strain CDC 3083-94 / BS512): ispH, 4-hydroxy-3-methylbut-2-enyl diphosphate reductase (B2U248; by sequence model)
- Shigella boydii serotype 4 (strain Sb227): ispH, 4-hydroxy-3-methylbut-2-enyl diphosphate reductase (Q326J4; by sequence model)
- Shigella dysenteriae serotype 1 (strain Sd197): ispH, 4-hydroxy-3-methylbut-2-enyl diphosphate reductase (Q32K68; by sequence model)
- Shigella flexneri: ispH, 4-hydroxy-3-methylbut-2-enyl diphosphate reductase (Q7UDT8; by sequence model)
- Shigella flexneri serotype 5b (strain 8401): ispH, 4-hydroxy-3-methylbut-2-enyl diphosphate reductase (Q0T8G5; by sequence model)
- Shigella sonnei (strain Ss046): ispH, 4-hydroxy-3-methylbut-2-enyl diphosphate reductase (Q3Z5Y1; by sequence model)
- Shouchella clausii (strain KSM-K16) (Alkalihalobacillus clausii): ispH, 4-hydroxy-3-methylbut-2-enyl diphosphate reductase (Q5WHC6; by sequence model)
- Sodalis glossinidius (strain morsitans): ispH, 4-hydroxy-3-methylbut-2-enyl diphosphate reductase (Q2NVY3; by sequence model)
- Solidesulfovibrio magneticus (strain ATCC 700980 / DSM 13731 / RS-1) (Desulfovibrio magneticus): ispH, 4-hydroxy-3-methylbut-2-enyl diphosphate reductase (C4XUD2; by sequence model)
- Stenotrophomonas maltophilia (strain K279a): ispH, 4-hydroxy-3-methylbut-2-enyl diphosphate reductase (B2FU83; by sequence model)
- Stenotrophomonas maltophilia (strain R551-3): ispH, 4-hydroxy-3-methylbut-2-enyl diphosphate reductase (B4SP20; by sequence model)
- Streptomyces avermitilis (strain ATCC 31267 / DSM 46492 / JCM 5070 / NBRC 14893 / NCIMB 12804 / NRRL 8165 / MA-4680): ispH, 4-hydroxy-3-methylbut-2-enyl diphosphate reductase (Q82IE8; by sequence model)
- Streptomyces coelicolor (strain ATCC BAA-471 / A3(2) / M145): ispH, 4-hydroxy-3-methylbut-2-enyl diphosphate reductase (Q9FBM1; by sequence model)
- Streptomyces griseus subsp. griseus (strain JCM 4626 / CBS 651.72 / NBRC 13350 / KCC S-0626 / ISP 5235): ispH, 4-hydroxy-3-methylbut-2-enyl diphosphate reductase (B1W2D7; by sequence model)
- Sulfurimonas denitrificans (strain ATCC 33889 / DSM 1251) (Thiomicrospira denitrificans (strain ATCC 33889 / DSM 1251)): ispH, 4-hydroxy-3-methylbut-2-enyl diphosphate reductase (Q30S81; by sequence model)
- Sulfurovum sp. (strain NBC37-1): ispH, 4-hydroxy-3-methylbut-2-enyl diphosphate reductase (A6Q7P9; by sequence model)
- Symbiobacterium thermophilum (strain DSM 24528 / JCM 14929 / IAM 14863 / T): ispH, 4-hydroxy-3-methylbut-2-enyl diphosphate reductase (Q67QZ8; by sequence model)
- Synechococcus elongatus (strain ATCC 33912 / PCC 7942 / FACHB-805) (Anacystis nidulans R2): ispH, 4-hydroxy-3-methylbut-2-enyl diphosphate reductase (Q31S64; by sequence model)
- Synechococcus sp. (strain ATCC 27144 / PCC 6301 / SAUG 1402/1) (Anacystis nidulans): ispH, 4-hydroxy-3-methylbut-2-enyl diphosphate reductase (Q5N249; by sequence model)
- Synechococcus sp. (strain CC9311): ispH, 4-hydroxy-3-methylbut-2-enyl diphosphate reductase (Q0IDE5; by sequence model)
- Synechococcus sp. (strain CC9605): ispH, 4-hydroxy-3-methylbut-2-enyl diphosphate reductase (Q3AN10; by sequence model)
- Synechococcus sp. (strain CC9902): ispH, 4-hydroxy-3-methylbut-2-enyl diphosphate reductase (Q3B080; by sequence model)
- Synechococcus sp. (strain RCC307): ispH, 4-hydroxy-3-methylbut-2-enyl diphosphate reductase (A5GWG3; by sequence model)
- Synechococcus sp. (strain WH7803): ispH, 4-hydroxy-3-methylbut-2-enyl diphosphate reductase (A5GIF7; by sequence model)
- Synechocystis sp. (strain ATCC 27184 / PCC 6803 / Kazusa): ispH, 4-hydroxy-3-methylbut-2-enyl diphosphate reductase (Q55643; by sequence model)
- Syntrophotalea carbinolica (strain DSM 2380 / NBRC 103641 / GraBd1) (Pelobacter carbinolicus): ispH, 4-hydroxy-3-methylbut-2-enyl diphosphate reductase (Q3A3D3; by sequence model)
- Thermoanaerobacter pseudethanolicus (strain ATCC 33223 / 39E) (Clostridium thermohydrosulfuricum): ispH, 4-hydroxy-3-methylbut-2-enyl diphosphate reductase (B0K9L0; by sequence model)
- Thermoanaerobacter sp. (strain X514): ispH, 4-hydroxy-3-methylbut-2-enyl diphosphate reductase (B0K197; by sequence model)
- Thermosynechococcus vestitus (strain NIES-2133 / IAM M-273 / BP-1): ispH, 4-hydroxy-3-methylbut-2-enyl diphosphate reductase (Q8DK29; by sequence model)
- Thermotoga maritima (strain ATCC 43589 / DSM 3109 / JCM 10099 / NBRC 100826 / MSB8): ispH, 4-hydroxy-3-methylbut-2-enyl diphosphate reductase (Q9X1F7; by sequence model)
- Thermotoga neapolitana (strain ATCC 49049 / DSM 4359 / NBRC 107923 / NS-E): ispH, 4-hydroxy-3-methylbut-2-enyl diphosphate reductase (B9K8E2; by sequence model)
- Thermotoga petrophila (strain ATCC BAA-488 / DSM 13995 / JCM 10881 / RKU-1): ispH, 4-hydroxy-3-methylbut-2-enyl diphosphate reductase (A5IME1; by sequence model)
- Thermotoga sp. (strain RQ2): ispH, 4-hydroxy-3-methylbut-2-enyl diphosphate reductase (B1LBI2; by sequence model)
- Thermus thermophilus (strain ATCC 27634 / DSM 579 / HB8): ispH, 4-hydroxy-3-methylbut-2-enyl diphosphate reductase (Q5SMC8; by sequence model)
- Thermus thermophilus (strain ATCC BAA-163 / DSM 7039 / HB27): ispH, 4-hydroxy-3-methylbut-2-enyl diphosphate reductase (Q72G65; by sequence model)
- Thioalkalivibrio sulfidiphilus (strain HL-EbGR7): ispH, 4-hydroxy-3-methylbut-2-enyl diphosphate reductase (B8GQR4; by sequence model)
- Tolumonas auensis (strain DSM 9187 / NBRC 110442 / TA 4): ispH, 4-hydroxy-3-methylbut-2-enyl diphosphate reductase (C4LD10; by sequence model)
- Treponema denticola (strain ATCC 35405 / DSM 14222 / CIP 103919 / JCM 8153 / KCTC 15104): ispH, 4-hydroxy-3-methylbut-2-enyl diphosphate reductase (Q73NQ6; by sequence model)
- Treponema pallidum (strain DSM 117211 / Nichols): ispH, 4-hydroxy-3-methylbut-2-enyl diphosphate reductase (O83558; by sequence model)
- Treponema pallidum subsp. pallidum (strain SS14): ispH, 4-hydroxy-3-methylbut-2-enyl diphosphate reductase (B2S3D9; by sequence model)
- Trichlorobacter lovleyi (strain ATCC BAA-1151 / DSM 17278 / SZ) (Geobacter lovleyi): ispH, 4-hydroxy-3-methylbut-2-enyl diphosphate reductase (B3E441; by sequence model)
- Trichodesmium erythraeum (strain IMS101): ispH, 4-hydroxy-3-methylbut-2-enyl diphosphate reductase (Q10WA8; by sequence model)
- Trichormus variabilis (strain ATCC 29413 / PCC 7937) (Anabaena variabilis): ispH, 4-hydroxy-3-methylbut-2-enyl diphosphate reductase (Q3M8X6; by sequence model)
- Tropheryma whipplei (strain TW08/27) (Whipple's bacillus): ispH, 4-hydroxy-3-methylbut-2-enyl diphosphate reductase (Q83NB2; by sequence model)
- Tropheryma whipplei (strain Twist) (Whipple's bacillus): ispH, 4-hydroxy-3-methylbut-2-enyl diphosphate reductase (Q83MR9; by sequence model)
- Vesicomyosocius okutanii subsp. Calyptogena okutanii (strain HA): ispH, 4-hydroxy-3-methylbut-2-enyl diphosphate reductase (A5CVK1; by sequence model)
- Vibrio cholerae serotype O1 (strain ATCC 39315 / El Tor Inaba N16961): ispH, 4-hydroxy-3-methylbut-2-enyl diphosphate reductase (Q9KU44; by sequence model)
- Vibrio parahaemolyticus serotype O3:K6 (strain RIMD 2210633): ispH, 4-hydroxy-3-methylbut-2-enyl diphosphate reductase (Q87S87; by sequence model)
- Vibrio vulnificus (strain CMCP6): ispH, 4-hydroxy-3-methylbut-2-enyl diphosphate reductase (Q8DET0; by sequence model)
- Vibrio vulnificus (strain YJ016): ispH, 4-hydroxy-3-methylbut-2-enyl diphosphate reductase (Q7MNM5; by sequence model)
- Wigglesworthia glossinidia brevipalpis: ispH, 4-hydroxy-3-methylbut-2-enyl diphosphate reductase (Q8D2R2; by sequence model)
- Wolbachia pipientis subsp. Culex pipiens (strain wPip): ispH, 4-hydroxy-3-methylbut-2-enyl diphosphate reductase (B3CM01; by sequence model)
- Wolbachia pipientis wMel: ispH, 4-hydroxy-3-methylbut-2-enyl diphosphate reductase (Q73FQ1; by sequence model)
- Wolbachia sp. subsp. Brugia malayi (strain TRS): ispH, 4-hydroxy-3-methylbut-2-enyl diphosphate reductase (Q5GTN6; by sequence model)
- Wolbachia sp. subsp. Drosophila simulans (strain wRi): ispH, 4-hydroxy-3-methylbut-2-enyl diphosphate reductase (C0R4T5; by sequence model)
- Wolinella succinogenes (strain ATCC 29543 / DSM 1740 / CCUG 13145 / JCM 31913 / LMG 7466 / NCTC 11488 / FDC 602W) (Vibrio succinogenes): ispH, 4-hydroxy-3-methylbut-2-enyl diphosphate reductase (Q7M8Y6; by sequence model)
- Xanthomonas campestris pv. campestris (strain 8004): ispH, 4-hydroxy-3-methylbut-2-enyl diphosphate reductase (Q4US42; by sequence model)
- Xanthomonas campestris pv. campestris (strain ATCC 33913 / DSM 3586 / NCPPB 528 / LMG 568 / P 25): ispH, 4-hydroxy-3-methylbut-2-enyl diphosphate reductase (Q8PBG4; by sequence model)
- Xanthomonas campestris pv. campestris (strain B100): ispH, 4-hydroxy-3-methylbut-2-enyl diphosphate reductase (B0RY26; by sequence model)
- Xanthomonas citri pv. citri (strain 306): ispH, 4-hydroxy-3-methylbut-2-enyl diphosphate reductase (Q8PN17; by sequence model)
- Xanthomonas euvesicatoria pv. vesicatoria (strain 85-10) (Xanthomonas campestris pv. vesicatoria): ispH, 4-hydroxy-3-methylbut-2-enyl diphosphate reductase (Q3BW40; by sequence model)
- Xanthomonas oryzae pv. oryzae (strain KACC10331 / KXO85): ispH, 4-hydroxy-3-methylbut-2-enyl diphosphate reductase (Q5H2D9; by sequence model)
- Xanthomonas oryzae pv. oryzae (strain MAFF 311018): ispH, 4-hydroxy-3-methylbut-2-enyl diphosphate reductase (Q2P5A8; by sequence model)
- Xanthomonas oryzae pv. oryzae (strain PXO99A): ispH, 4-hydroxy-3-methylbut-2-enyl diphosphate reductase (B2STC6; by sequence model)
- Xylella fastidiosa (strain 9a5c): ispH, 4-hydroxy-3-methylbut-2-enyl diphosphate reductase (P65193; by sequence model)
- Xylella fastidiosa (strain M12): ispH, 4-hydroxy-3-methylbut-2-enyl diphosphate reductase (B0U3Q7; by sequence model)
- Xylella fastidiosa (strain M23): ispH, 4-hydroxy-3-methylbut-2-enyl diphosphate reductase (B2I6V0; by sequence model)
- Xylella fastidiosa (strain Temecula1 / ATCC 700964): ispH, 4-hydroxy-3-methylbut-2-enyl diphosphate reductase (P65194; by sequence model)
- Yersinia enterocolitica serotype O:8 / biotype 1B (strain NCTC 13174 / 8081): ispH, 4-hydroxy-3-methylbut-2-enyl diphosphate reductase (A1JJE4; by sequence model)
- Yersinia pestis: ispH, 4-hydroxy-3-methylbut-2-enyl diphosphate reductase (P58680; by sequence model)
- Yersinia pestis (strain Pestoides F): ispH, 4-hydroxy-3-methylbut-2-enyl diphosphate reductase (A4TQF0; by sequence model)
- Yersinia pestis bv. Antiqua (strain Angola): ispH, 4-hydroxy-3-methylbut-2-enyl diphosphate reductase (A9R005; by sequence model)
- Yersinia pestis bv. Antiqua (strain Antiqua): ispH, 4-hydroxy-3-methylbut-2-enyl diphosphate reductase (Q1C0J0; by sequence model)
- Yersinia pestis bv. Antiqua (strain Nepal516): ispH, 4-hydroxy-3-methylbut-2-enyl diphosphate reductase (Q1CMU8; by sequence model)
- Yersinia pseudotuberculosis serotype I (strain IP32953): ispH, 4-hydroxy-3-methylbut-2-enyl diphosphate reductase (Q66ES1; by sequence model)
- Yersinia pseudotuberculosis serotype IB (strain PB1/+): ispH, 4-hydroxy-3-methylbut-2-enyl diphosphate reductase (B2K3M9; by sequence model)
- Yersinia pseudotuberculosis serotype O:1b (strain IP 31758): ispH, 4-hydroxy-3-methylbut-2-enyl diphosphate reductase (A7FMD4; by sequence model)
- Yersinia pseudotuberculosis serotype O:3 (strain YPIII): ispH, 4-hydroxy-3-methylbut-2-enyl diphosphate reductase (B1JKZ5; by sequence model)
- Zymomonas mobilis subsp. mobilis (strain ATCC 31821 / ZM4 / CP4): ispH, 4-hydroxy-3-methylbut-2-enyl diphosphate reductase (Q5NP61; by sequence model)

Literature: PMID:12198182, PMID:12706830, PMID:11741609, PMID:12482608, PMID:12571359, PMID:15469281, PMID:16289098, PMID:11818558
